Possible Homo sapiens genes, matched automatically to the figure's text: DUT, CUX1

Caption: Simplified scheme of de novo dTMP synthesis. De novo synthesis of dCDP is catalyzed by ribonucleotide reductase. Conversion of dCMP to dUMP is catalyzed by dCMP deaminase, which is positively regulated by dCTP (+) and inhibited by dTTP (−). Red arrows indicate the major dTTP synthesis pathway via dCMP deaminase, and blue arrows indicate the minor dTTP synthesis pathway via dUTPase.
Paper: Replication Fork Collapse and Genome Instability in a Deoxycytidylate Deaminase Mutant. Arancha Sánchez, et al. Mol Cell Biol. 2012 Nov;32(21):4445-4454. PMC3486156, F1
Pathway figure: Simplified scheme of de novo dTMP synthesis
